Pathway figure: Short-patch (SP-) and long-patch base excision repair (LP-BER) sub-pathways
Paper: Base Excision Repair in Physiology and Pathology of the Central Nervous System. Matthias Bosshard, et al. Int J Mol Sci. 2012;13(12):16172-16222. PMC3546685, F1
Candidate Homo sapiens genes, from OCR of the figure and alias matching: NEIL1, NEIL3, NEIL2, PCNA, FEN1, XRCC1
Candidate Mus musculus genes, from OCR of the figure and alias matching: Neil1, Neil3, Neil2, Pcna, Fen1, Xrcc1

Caption: Short-patch (SP-) and long-patch base excision repair (LP-BER) sub-pathways. The damaged base is recognized and excised by a DNA glycosylase, resulting often in AP site formation, which is further processed by APE1. Subsequent end-processing generates 3′-OH and 5′-phosphate (5′-P) termini, enabling access of repair Pols. Depending on the number of newly incorporated nucleotides, the BER pathway divides into two sub-pathways: short-patch BER (SP-BER) and long-patch BER (LP-BER). (A) In SP-BER, a Pol β-mediated single nucleotide incorporation is followed by strand ligation, catalyzed by the XRCC1/DNA ligase III complex; (B) In contrast, LP-BER synthesizes a repair patch consisting of 2–12 nucleotides by: (i) the Hit-and-Run mechanism involving alternating FEN1 cleavage and Pols β synthesis; or (ii) the strand-displacement DNA synthesis concerted by Pols β and δ/ɛ. The 5′-flap, created during strand-displacement DNA synthesis, is removed by the FEN1 generating a nick. The FEN1 created nick is sealed by DNA ligase I. For more details see text.
